GMP biosynthesis in Caenorhabditis elegans

Class: Purine metabolism

Sub-pathway: GMP from XMP (L-Gln route)
Step 1 of 1: Probable GMP synthase [glutamine-hydrolyzing], gene gmps-1, UniProt Q09580, EC 6.3.5.2
  XMP + L-glutamine + ATP + H2O = GMP + L-glutamate + AMP + diphosphate + 2 H(+) [RHEA:11680]
